Pathway figure: Proposed two distinct stages of SPG11 pathogenesis
Paper: GSK3ß‐dependent dysregulation of neurodevelopment in SPG11‐patient induced pluripotent stem cell model. Himanshu K. Mishra, et al. Ann Neurol. 2016 May;79(5):826-840. PMC5084783, F7
Automatic matches of the figure's words to Homo sapiens gene names (unchecked): GSK3B, GSK3A, CTNNB1

Caption: (A) Proposed two distinct stages of SPG11 pathogenesis. Neurodevelopmental phenotype represents early onset within the first two decades characterized by a proliferation deficit, impaired cortical development and consequently to cognitive impairment. The neurodegenerative phenotype, marked by progressive spasticity and paraparesis, leads to functional neuronal deficits, motor neuron degeneration, and peripheral sensorimotor neuropathy. (B) Schematic model of GSK3ß‐mediated neural development in SPG11‐ and CTRL‐NPCs. Increased GSK3 activity leads to reduced ß‐Catenin level in SPG11‐NPCs, thereby compromising proliferation and neurogenesis in SPG11 patients. Pharmacological treatment with the GSK3 inhibitors, tideglusib and CHIR99021, activates the canonical Wnt pathway by inhibiting GSK3 signaling and thereby restores proliferation and neurogenesis (shown by dashed green arrows). NPCs = cortical neural progenitor cells.
